Organism: Pseudomonas aeruginosa PAO1
Location: Cytoplasmic Membrane
General function: transport

Protein: probable permease of ABC transporter (PA2059)